One subsystem of OptFlux repository model iLB1027, a genome-scale metabolic model of an organism that the file does not name: 2 reactions and 2 genes.
The model file names no subsystems; reactions are grouped by the subsystem or pathway that their identifiers have in BiGG, VMH, KEGG or MetaCyc, so a group may be only a fragment of its pathway.

1. N-acetylglucosamine-6-phosphate synthase, EC 2.3.1.4
   Acetyl-CoA + D-Glucosamine 6-phosphate -> H+ + CoA + N-acetyl-D-glucosamine 6-phosphate  (cytoplasm)
   Genes: G_311726

2. Phosphoacetylglucosamine mutase, EC 5.4.2.3
   N-acetyl-D-glucosamine 6-phosphate <-> N-acetyl-D-glucosamine 1-phosphate  (cytoplasm)
   Genes: (((((G_301064 and G_301064) and G_301064) and G_301064) or (((G_301064 and G_301064) and G_301064) and G_301064)) or (((G_301064 and G_301064) and G_301064) and G_301064)) or (((G_301064 and G_301064) and G_301064) and G_301064)

Genes: G_311726, G_301064

Subsystem: Aminosugars metabolism